SCN3A (Homo sapiens): relations recorded in HumanCyc
These relations were computed from reaction records, so a cited paper may support only one of the underlying steps.

SCN3A catalyses a step that follows the step catalysed by ATP1A1 [PMID 1309946, 1325650, 2430951, 2477373, 2559024, 2838329 and 51 more]; ATP1A2 [PMID 1309946, 1325650, 2430951, 2477373, 2559024, 2838329 and 51 more]; ATP1A3 [PMID 1309946, 1325650, 2430951, 2477373, 2559024, 2838329 and 51 more]; ATP1A4 [PMID 1309946, 1325650, 2430951, 2477373, 2559024, 2838329 and 51 more]; ATP1B1 [PMID 1309946, 1325650, 2430951, 2477373, 2559024, 2838329 and 51 more]; ATP1B2 [PMID 1309946, 1325650, 2430951, 2477373, 2559024, 2838329 and 51 more]; ATP1B3 [PMID 1309946, 1325650, 2430951, 2477373, 2559024, 2838329 and 51 more]; FXYD2 [PMID 1309946, 1325650, 2430951, 2477373, 2559024, 2838329 and 51 more]; NKAIN1; NKAIN2; NKAIN3; NKAIN4; SLC24A2; SLC24A3; SLC24A4; SLC24A5; SLC8A1; SLC8A2.
SCN3A catalyses a step that precedes the step catalysed by ATP1A1 [PMID 1309946, 1325650, 2430951, 2477373, 2559024, 2838329 and 51 more]; ATP1A2 [PMID 1309946, 1325650, 2430951, 2477373, 2559024, 2838329 and 51 more]; ATP1A3 [PMID 1309946, 1325650, 2430951, 2477373, 2559024, 2838329 and 51 more]; ATP1A4 [PMID 1309946, 1325650, 2430951, 2477373, 2559024, 2838329 and 51 more]; ATP1B1 [PMID 1309946, 1325650, 2430951, 2477373, 2559024, 2838329 and 51 more]; ATP1B2 [PMID 1309946, 1325650, 2430951, 2477373, 2559024, 2838329 and 51 more]; ATP1B3 [PMID 1309946, 1325650, 2430951, 2477373, 2559024, 2838329 and 51 more]; FXYD2 [PMID 1309946, 1325650, 2430951, 2477373, 2559024, 2838329 and 51 more]; NKAIN1; NKAIN2; NKAIN3; NKAIN4; SLC24A2; SLC24A3; SLC24A4; SLC24A5 [PMID 1309946, 1325650, 7720699, 8626462, 8987816, 9037075 and 41 more]; SLC8A1; SLC8A2.
SCN3A controls transport of the chemical sodium(1+) [PMID 1309946, 1325650, 7720699, 8626462, 8987816, 9037075 and 38 more].